Pathway: glycerophospholipid metabolism
Organism: Halobacterium salinarum (strain ATCC 700922 / JCM 11081 / NRC-1) (Halobacterium halobium)

Class: Membrane lipid metabolism

Member: Geranylgeranylglyceryl phosphate synthase, gene VNG_0252C, UniProt Q9HSF8, EC 2.5.1.41
  sn-glycerol 1-phosphate + (2E,6E,10E)-geranylgeranyl diphosphate = sn-3-O-(geranylgeranyl)glycerol 1-phosphate + diphosphate [RHEA:23404]
  Cofactors: Mg(2+)
  Location: Cytoplasm
  Function: Prenyltransferase that catalyzes the transfer of the geranylgeranyl moiety of geranylgeranyl diphosphate (GGPP) to the C3 hydroxyl of sn-glycerol-1-phosphate (G1P). This reaction is the first ether-bond-formation step in the biosynthesis of archaeal membrane lipids.
  Evidence for the pathway: by sequence model
Member: Digeranylgeranylglyceryl phosphate synthase, gene VNG_0610G, UniProt Q9HRP0, EC 2.5.1.42
  sn-3-O-(geranylgeranyl)glycerol 1-phosphate + (2E,6E,10E)-geranylgeranyl diphosphate = 2,3-bis-O-(geranylgeranyl)-sn-glycerol 1-phosphate + diphosphate [RHEA:18109]
  Cofactors: Mg(2+)
  Location: Cell membrane; Multi-pass membrane protein
  Evidence for the pathway: by sequence model
Member: CDP-archaeol synthase, gene carS (VNG_2119C), UniProt Q9HNG1, EC 2.7.7.67
  2,3-bis-O-(geranylgeranyl)-sn-glycerol 1-phosphate + CTP + H(+) = CDP-2,3-bis-O-(geranylgeranyl)-sn-glycerol + diphosphate [RHEA:25690]
  Cofactors: Mg(2+)
  Location: Cell membrane; Multi-pass membrane protein
  Function: Catalyzes the formation of CDP-2,3-bis-(O-geranylgeranyl)-sn-glycerol (CDP-archaeol) from 2,3-bis-(O-geranylgeranyl)-sn-glycerol 1-phosphate (DGGGP) and CTP. This reaction is the third ether-bond-formation step in the biosynthesis of archaeal membrane lipids.
  Evidence for the pathway: by sequence model
Member: Glycerol-1-phosphate dehydrogenase [NAD(P)+], gene egsA (VNG_0406C), UniProt Q9HS49, EC 1.1.1.261
  sn-glycerol 1-phosphate + NAD(+) = dihydroxyacetone phosphate + NADH + H(+) [RHEA:21412]
  sn-glycerol 1-phosphate + NADP(+) = dihydroxyacetone phosphate + NADPH + H(+) [RHEA:21416]
  Cofactors: Zn(2+)
  Location: Cytoplasm
  Evidence for the pathway: by sequence model
